Cysteine biosynthesis in Levilactobacillus brevis
Subsystem of Ankrah2021 - Genome scale metabolic model of Drosophila gut microbe Lactobacillus brevis (BioModels MODEL2002040005), a genome-scale metabolic model of Levilactobacillus brevis. It holds 2 reactions and 3 genes.

1. Serine O-acetyltransferase (SERAT), EC 2.3.1.30
   Acetyl-CoA + L-Serine <=> O-Acetyl-L-serine + CoA  (cytoplasm)
   Genes: LbDm2_1832

2. Cystathionine g lyase (CYSTGL), EC 4.4.1.1
   L-Cystathionine + H2O => 2-Oxobutanoate + L-Cysteine + Ammonium  (cytoplasm)
   Genes: LbDm2_0218 or LbDm2_1031